hsf2 (ZFIN:ZDB-GENE-011128-1)
GO-CAM causal activity model. Organism: Danio rerio.

Annotated activities:
- hsf2 has sequence-specific DNA binding [direct assay: PMID 16938384]